phenyl ether
Homo sapiens, Comparative Toxicogenomics Database, MeSH C031538

Phenyl ether results in increased activity of protein:
- NR1I3 (PMID 28927721)
